Ginsenoside Rh2 Induces HeLa Apoptosis through Upregulating Endoplasmic Reticulum Stress-Related and Downstream Apoptotic Gene Expression
Ginsenoside Rh2 Induces HeLa Apoptosis through Upregulating Endoplasmic Reticulum Stress-Related and Downstream Apoptotic Gene Expression. Ying Liu, et al. Molecules. 2022 Nov;27(22):7865. PMC9699401, F11

Proposed signal pathway for the anticervical cancer mechanism of 20(S)-GRh2. 20(S)-GRh2, 20(S)-ginsenoside Rh2.

Possible Homo sapiens genes, matched automatically to the figure's text: ATF4, DDIT3, BBC3
